1-acyl-2-(5Z,8Z,11Z,14Z-eicosatetraenoyl)-sn-glycero-3-phosphocholine + H2O = a 1-acyl-sn-glycero-3-phosphocholine + (5Z,8Z,11Z,14Z)-eicosatetraenoate + H(+)
Rhea reaction RHEA:40651

Left side:
- 1-acyl-2-(5Z,8Z,11Z,14Z-eicosatetraenoyl)-sn-glycero-3-phosphocholine [1-acyl-2-arachidonoyl-sn-glycero-3-phosphocholine]: CHEBI:75063; formula C29H49NO8PR, charge 0; SMILES *C(=O)OC[C@H](COP(=O)([O-])OCC[N+](C)(C)C)OC(=O)CCC/C=C\C/C=C\C/C=C\C/C=C\CCCCC
- H2O [water]: CHEBI:15377; formula H2O, charge 0; SMILES O
Right side:
- a 1-acyl-sn-glycero-3-phosphocholine [1-O-acyl-sn-glycero-3-phosphocholine]: CHEBI:58168; formula C9H19NO7PR, charge 0; SMILES [1*]C(=O)OC[C@@H](O)COP(=O)([O-])OCC[N+](C)(C)C
- (5Z,8Z,11Z,14Z)-eicosatetraenoate [arachidonate]: CHEBI:32395; formula C20H31O2, charge -1; SMILES CCCCC/C=C\C/C=C\C/C=C\C/C=C\CCCC(=O)[O-]
- H(+) [hydron]: CHEBI:15378; formula H, charge 1; SMILES [H+]
Reaction SMILES (left to right): *C(=O)OC[C@H](COP(=O)([O-])OCC[N+](C)(C)C)OC(=O)CCC/C=C\C/C=C\C/C=C\C/C=C\CCCCC.[H]O[H]>>[1*]C(=O)OC[C@@H](O)COP(=O)([O-])OCC[N+](C)(C)C.CCCCC/C=C\C/C=C\C/C=C\C/C=C\CCCC(=O)[O-].[H+]
Status: approved, chemically balanced.
Gene Ontology function: GO:0004623 A2-type glycerophospholipase activity
Cross-references: Reactome R-HSA-111883.5
Specific form of: a 1,2-diacyl-sn-glycero-3-phosphocholine + H2O = a 1-acyl-sn-glycero-3-phosphocholine + a fatty acid + H(+) (RHEA:15801)
General form of 2 reaction(s):
- 1-hexadecanoyl-2-(5Z,8Z,11Z,14Z-eicosatetraenoyl)-sn-glycero-3-phosphocholine + H2O = 1-hexadecanoyl-sn-glycero-3-phosphocholine + (5Z,8Z,11Z,14Z)-eicosatetraenoate + H(+) (RHEA:40427)
- 1-octadecanoyl-2-(5Z,8Z,11Z,14Z-eicosatetraenoyl)-sn-glycero-3-phosphocholine + H2O = 1-octadecanoyl-sn-glycero-3-phosphocholine + (5Z,8Z,11Z,14Z)-eicosatetraenoate + H(+) (RHEA:40519)

Enzymes curated in Swiss-Prot (5 proteins, 5 organisms):
- Homo sapiens (Human): PNPLA8, Calcium-independent phospholipase A2-gamma (Q9NP80; physiological direction left-to-right; experimental; PMID:15695510)
- Mycobacterium tuberculosis (strain ATCC 25618 / H37Rv): cut6, Carboxylesterase/lipase Culp6 (O53581; physiological direction left-to-right; experimental; PMID:19169353)
- Mus musculus (Mouse): Pnpla8, Calcium-independent phospholipase A2-gamma (Q8K1N1; physiological direction left-to-right; by similarity)
- Oryctolagus cuniculus (Rabbit): PNPLA8, Calcium-independent phospholipase A2-gamma (Q5XTS1; physiological direction left-to-right; by similarity)
- Rattus norvegicus (Rat): Pnpla8, Calcium-independent phospholipase A2-gamma (D3ZRC4; physiological direction left-to-right; by similarity)

Literature: PMID:15695510, PMID:19169353
